# Zur regulon

Organism: Mycobacterium sp. JLS
Source: RegPrecise 3
Regulator type: Transcription factor
Regulation mode: repressor
Size: 14 genes in 6 operons
Method: comparative genomics reconstruction; positions are relative to the first gene's start codon

Regulated operons:
- rpmB1-rpmG1. Sites: TGTTGAGAACGATTGTCAATA at -89 (score 5.7); TGTCGAAAATGGTTTTCAATA at -34 (score 5.7). Genes: rpmB1 (Mjls_5116): 50S ribosomal protein L28; rpmG1 (Mjls_5115): 50S ribosomal protein L33.
- znr-zur. Site: TAATGAAAATCGTTTCCAGCA at -2 (score 5.7). Genes: znr (Mjls_3457): Zinc homeostasis transcriptional regulator Znr, ArsR family; zur (Mjls_3458): Zinc homeostasis transcriptional regulator Zur, Fur family.
- znuB2-znuB2-znuA2-Mflv_3560. Site: TGTTGAAAATGATTTTCATTA at -90 (score 6.2). Genes: znuB2 (Mjls_5110): Zinc ABC transporter, inner membrane permease protein ZnuB; znuB2 (Mjls_5109): Zinc ABC transporter, inner membrane permease protein ZnuB; znuA2 (Mjls_5108): Zinc ABC transporter, periplasmic-binding protein ZnuA; Mflv_3560 (Mjls_5107): putative secreted protein.
- yciC. Sites: TATTGAAAACCATTTTCGACA at -88 (score 5.7); TATTGACAATCGTTCTCAACA at -33 (score 5.7). Genes: yciC (Mjls_5117): Putative metal chaperone, involved in Zn homeostasis, GTPase of COG0523 family.
- znuA-znuC-znuB. Site: AAATGCAAACCGTTATCATTA at -88 (score 5.5). Genes: znuA (Mjls_5104): Zinc ABC transporter, periplasmic-binding protein ZnuA; znuC (Mjls_5103): Zinc ABC transporter, ATP-binding protein ZnuC; znuB (Mjls_5102): Zinc ABC transporter, inner membrane permease protein ZnuB.
- znuC2-lamB. Site: TAATGAAAATCATTTTCAACA at -2 (score 6.2). Genes: znuC2 (Mjls_5111): Zinc ABC transporter, ATP-binding protein ZnuC; lamB (Mjls_5112): Conserved hypothetical protein (LamB/YcsF).

Biological process: Zinc homeostasis
Effector: Zinc ion, (Zn2+)
Regulator family: FUR
Regulator locus tag: Mjls_3458
Regulog: Zur - Mycobacteriaceae
